Pathway figure: The Hippo signaling pathway is composed of neurofibromin 2 (NF2), mammalian STE20-like protein kinase 1/2 (Mst1/2) and large tumor suppressor 1/2 (Lats1/2)
Paper: Targeting the Hippo Pathway and Cancer through the TEAD Family of Transcription Factors. Jeffrey K. Holden, et al. Cancers (Basel). 2018 Mar;10(3):81. PMC5876656, Figure 1
Candidate Homo sapiens genes, from OCR of the figure and alias matching: MST1, NF2, LATS1, LATS2

Caption: The Hippo signaling pathway is composed of neurofibromin 2 (NF2), mammalian STE20-like protein kinase 1/2 (Mst1/2) and large tumor suppressor 1/2 (Lats1/2). NF2, Mst1/2, and Lats1/2 are represented as red, orange, and brown ellipsoids, respectively. Phosphorylation of either Yes-associated protein (YAP) or transcriptional co-activator with PDZ-binding motif (TAZ) by Lats1/2 affects nuclear translocation of YAP/TAZ. Transcription of DNA can be activated by palmitoylated transcriptional enhanced associate domain (TEAD) in the presence of YAP/TAZ. The palmitate group is illustrated as a yellow line within the blue ellipsoid representing TEAD. A TEAD antagonist could serve as a useful strategy for altering the TEAD-YAP transcriptome in various cancer cells.
